DTTP biosynthesis in Lactobacillus acidophilus (strain ATCC 700396 / NCK56 / N2 / NCFM)

Class: Pyrimidine metabolism

Member: Thymidylate synthase, gene thyA (LBA0901), UniProt Q5FKL6, EC 2.1.1.45
  dUMP + (6R)-5,10-methylene-5,6,7,8-tetrahydrofolate = 7,8-dihydrofolate + dTMP [RHEA:12104]
  Location: Cytoplasm
  Evidence for the pathway: by sequence model
